Caption: (A) Hierarchical clustering of miRNAs in preneoplastic lesions (nodules), and control samples. Each row represents the expression of a gene and each column a sample. Red and green colors represent higher or lower mRNA expression levels (median-centered), respectively; (B) Hierarchical clustering of genes in preneoplastic lesions (nodules), and control samples. Each row represents the expression of a gene and each column a sample. Red and green colors represent higher or lower mRNA expression levels (median-centered), respectively; (C) IPA analysis of the Nrf2 oxidative stress response pathway and; (D) the Oxidative Phosphorylation pathway (OXPHOS) in early preneoplastic nodules. Hairpin loop structures represent miRNAs. (Red: Up-regulated, Green: Down-regulated). Edges connect miRNAs and putative target genes predicted by TargetScan/TarBase/miRecords and Ingenuity Expert Findings.
Paper: mRNA-miRNA networks identify metabolic pathways associated to the anti-tumorigenic effect of thyroid hormone on preneoplastic nodules and hepatocellular carcinoma. Marina Serra, et al. Front Oncol. 2022;12:941552. PMC9530455, F1
Pathway figure: mRNA-miRNA networks identify metabolic pathways associated to the anti-tumorigenic effect of thyroid hormone on preneoplastic nodules and hepatocellular carcinoma
